Curcumin (part 1 of 6)
Rattus norvegicus, Comparative Toxicogenomics Database, MeSH D003474

Curcumin results in increased expression of mRNA:
- Akr1b15, Alas1, Ampd3, Cat, Cdx2, Col27a1, Creb1, Creb3, Cym, Ddit4l, Entpd5, G6pd, Gadd45a, Ggt1, Gsta5, Gstp1, Hist1h2bq, Hopx, Mgst1, Nefm, Nqo1, Pgd, Pir, Sod2, Taldo1, Txnrd1 (PMID 18299980)
- Axin1, Bcl2, Ccnd1, Ctnnb1, Dcx, Dvl1, Lef1, Lrp5, Lrp6, Nes, Neurod1, Neurog1, Pax6, Porcn, Reln, Tubb3, Wnt1, Wnt3 (PMID 25963729)
- Cyp2e1, Cyp4a3, Ech1 (PMID 18539377)
- Gclc, Gclm (PMID 17602960)
- Mt1a, Mt2 (PMID 20229497)
- Akr1b1 (PMID 17640564)
- Bax (PMID 17531121)
- Hmox1 (PMID 10925121)
- Mir206 (PMID 38764151)
- Nfe2l2 (PMID 36305173)
- Nr3c1 (PMID 17022948)
- Pparg (PMID 16959952)
- Ptgs2 (PMID 17190766)

Curcumin results in decreased expression of mRNA:
- Acaca, Acly, Dhcr24, Dhcr7, Fads1, Fads2, Fasn, Fdft1, Fdps, Gpam, Hmgcr, Hmgcs1, Lss, Msmo1, Mvk, Scd, Scd2, Sqle, Srebf1, Srebf2 (PMID 27208389)
- Ca9, Ccne1, Cdk1, Cdkn2d, E2f1, Gabra1, Gpx1, Igfbp3, Mcm2, Myh1, Pola2, Pole (PMID 18299980)
- Bax, Dkk1, Gfap, Gsk3b, Sfrp2, Stat3 (PMID 25963729)
- Acta2, Bcl2, Ccnd1, Col1a1 (PMID 17531121)
- Ccl2, Faslg (PMID 10925121)
- Egfr, Pdgfrb (PMID 18332871)
- Myh7, Nppa (PMID 26612707)
- Tgfbr1, Tgfbr2 (PMID 17602960)
- Phyh (PMID 18539377)
- Tgfb1 (PMID 18705752)
- Tlr4 (PMID 17965732)
- Tnf (PMID 17355460)
- Vegfa (PMID 18497527)

Curcumin results in decreased expression of protein:
- Acta2, Bcl2, Col1a1, Rela (PMID 17531121)
- Ccn2, Tlr4 (PMID 17965732)
- Dkk1, Wif1 (PMID 25963729)
- Egfr, Pdgfrb (PMID 18332871)
- Pparg, Tnf (PMID 19225048)
- Tgfbr1, Tgfbr2 (PMID 16959952)
- Bax (PMID 26612707)
- Casp3 (PMID 36305173)
- Ccnd1 (PMID 17602960)
- Keap1 (PMID 30946834)
- Sqstm1 (PMID 38764151)
- Tgfb1 (PMID 18705752)
- Vegfa (PMID 18497527)

Curcumin results in increased expression of protein:
- Cdkn1a, Cdkn1b, Gclc, Gclm (PMID 17602960)
- Dvl1, Wnt3 (PMID 25963729)
- Hmox1, Nfe2l2 (PMID 30946834)
- Akr1b1 (PMID 17640564)
- Bax (PMID 17531121)
- Bcl2 (PMID 26612707)
- Bdnf (PMID 17022948)
- Becn1 (PMID 38764151)
- Egr1 (PMID 18316600)
- Mfn1 (PMID 28698153)
- Nqo1 (PMID 31330227)
- Pecam1 (PMID 17960570)
- Pparg (PMID 16959952)
- Ppargc1a (PMID 32980475)

Curcumin affects the expression of mRNA:
- Cs, Gphn, Lamp1, Lhx5, Lyz2, Oat, S100g, Tada3 (PMID 18539377)
- Il6, Mmp9, Tnf (PMID 18379247)
- Htr1a (PMID 17617388)
- Sod2 (PMID 11543823)

Curcumin results in decreased phosphorylation of protein:
- Akt1, Mtor (PMID 38764151)
- Egfr, Pdgfrb (PMID 17372590)
- Mapk1, Mapk3 (PMID 17965732)
- Mapk8, Mapk9 (PMID 18332871)
- Ctnnb1 (PMID 25963729)

Curcumin affects the expression of protein:
- Il6, Mmp9, Tnf (PMID 18379247)
- Cyp2b1, Cyp2e1 (PMID 16805852)
- Bax (PMID 36305173)
- Bdnf (PMID 17617388)
- Sod2 (PMID 11543823)

Curcumin results in decreased activity of protein:
- Mpo, Nos2 (PMID 17461496)
- Ache (PMID 28527659)
- Alox5 (PMID 16956363)
- Casp3 (PMID 17351913)
- Ep300 (PMID 26612707)
- Nfkb1 (PMID 19225048)

Curcumin results in increased activity of protein:
- Mmp2, Mmp9 (PMID 17531121)
- Akr1b1 (PMID 17640564)
- Casp9 (PMID 19095035)
- Cat (PMID 17461496)
- Pparg (PMID 18332871)
- Rela (PMID 18588981)

Curcumin results in increased phosphorylation of protein:
- Creb1 (PMID 17022948)
- Gsk3b (PMID 25963729)
- H3f4 (PMID 18204486)

Curcumin binds to protein:
- Cyp19a1 (PMID 39746524)
- Prkcd (PMID 19161989)

Curcumin results in increased expression of protein modified form:
- Ncam1 (PMID 19161989)
- Nfe2l2 (PMID 36305173)

Curcumin affects the localization of protein:
- Nfe2l2 (PMID 17640564)
- Pparg (PMID 17531121)

Curcumin results in increased acetylation of protein:
- H3f4 (PMID 18204486)

Curcumin analog results in decreased expression of protein:
- Keap1 (PMID 30946834)

Curcumin results in increased lipidation of protein:
- Map1lc3b (PMID 38764151)

Curcumin analog results in increased expression of protein:
- Nfe2l2 (PMID 30946834)

Curcumin results in increased localization of protein:
- Nfe2l2 (PMID 18006204)

Curcumin results in decreased cleavage of protein:
- Parp1 (PMID 26612707)

Interactions in context:
- Curcumin inhibits the reaction [Paraquat affects the expression of ACE protein] (PMID 10666014)
- Curcumin inhibits the reaction [AGT protein results in increased expression of ACE2 protein] (PMID 26648693)
- Curcumin inhibits the reaction [Acrylamide results in increased activity of ACHE protein] (PMID 25199698)
- Curcumin inhibits the reaction [aluminum acetate results in decreased activity of ACHE protein] (PMID 25496357)
- Curcumin inhibits the reaction [cadmium sulfate results in increased expression of ACHE mRNA] (PMID 28527659)
- Curcumin inhibits the reaction [cadmium sulfate results in increased expression of ACHE protein] (PMID 28527659)
- Curcumin inhibits the reaction [lead acetate results in decreased activity of ACHE protein] (PMID 25496357)
- Curcumin inhibits the reaction [sodium arsenite results in decreased activity of ACHE protein] (PMID 18809455, 21839772)
- pralidoxime promotes the reaction [[Atropine co-treated with Curcumin] inhibits the reaction [Dichlorvos results in decreased activity of ACHE protein]] (PMID 22783142)
- Curcumin inhibits the reaction [Potassium Dichromate results in decreased activity of ACO2 protein] (PMID 25130536)
- [Arsenic Trioxide co-treated with Curcumin] inhibits the reaction [Cisplatin results in increased expression of ACTA2 mRNA] (PMID 31612257)
- Arsenic Trioxide promotes the reaction [Curcumin inhibits the reaction [Cisplatin results in increased expression of ACTA2 protein]] (PMID 31612257)
- Curcumin inhibits the reaction [Carbon Tetrachloride results in increased expression of ACTA2 mRNA] (PMID 18006644)
- Curcumin inhibits the reaction [Carbon Tetrachloride results in increased expression of ACTA2 protein] (PMID 22683883)
- Curcumin inhibits the reaction [Cisplatin results in increased expression of ACTA2 mRNA] (PMID 31612257)
- Curcumin inhibits the reaction [Cisplatin results in increased expression of ACTA2 protein] (PMID 31612257)
- Curcumin inhibits the reaction [Thioacetamide results in increased expression of ACTA2 mRNA] (PMID 32718261)
- Curcumin inhibits the reaction [Thioacetamide results in increased expression of ACTA2 protein] (PMID 17355460)
- Curcumin promotes the reaction [Arsenic Trioxide inhibits the reaction [Cisplatin results in increased expression of ACTA2 protein]] (PMID 31612257)
- pomegranate fruit rind promotes the reaction [Curcumin inhibits the reaction [Thioacetamide results in increased expression of ACTA2 mRNA]] (PMID 32718261)
- Curcumin inhibits the reaction [Fructose results in decreased expression of ADIPOQ protein] (PMID 26713546)
- bisphenol A diglycidyl ether inhibits the reaction [Curcumin inhibits the reaction [Lipopolysaccharides results in increased expression of AGER protein]] (PMID 29480285)
- Curcumin inhibits the reaction [Lipopolysaccharides results in increased expression of AGER protein] (PMID 29480285)
- benzyloxycarbonylleucyl-leucyl-leucine aldehyde inhibits the reaction [[Curcumin binds to carboxymethyl-chitosan analog] inhibits the reaction [AGT protein modified form results in decreased degradation of TP53 protein]] (PMID 26612707)
- carboxymethyl-chitosan analog promotes the reaction [Curcumin inhibits the reaction [AGT protein modified form results in increased acetylation of TP53 protein]] (PMID 26612707)
- carboxymethyl-chitosan analog promotes the reaction [Curcumin inhibits the reaction [AGT protein modified form results in increased expression of BAX protein]] (PMID 26612707)
- carboxymethyl-chitosan analog promotes the reaction [Curcumin promotes the reaction [AGT protein modified form results in increased expression of BCL2 protein]] (PMID 26612707)
- [Curcumin binds to carboxymethyl-chitosan analog] inhibits the reaction [AGT protein modified form results in decreased degradation of TP53 protein] (PMID 26612707)
- [Curcumin binds to carboxymethyl-chitosan analog] inhibits the reaction [AGT protein modified form results in increased expression of and results in increased phosphorylation of RELA protein] (PMID 26612707)
- [Curcumin binds to carboxymethyl-chitosan analog] inhibits the reaction [AGT protein modified form results in increased expression of KIT protein] (PMID 26612707)
- [Curcumin binds to carboxymethyl-chitosan analog] inhibits the reaction [AGT protein modified form results in increased expression of PCNA protein] (PMID 26612707)
- Curcumin inhibits the reaction [AGT protein modified form promotes the reaction [TP53 protein binds to EP300 protein]] (PMID 26612707)
- Curcumin inhibits the reaction [AGT protein modified form results in increased cleavage of and results in increased activity of CASP3 protein] (PMID 26612707)
- Curcumin inhibits the reaction [AGT protein modified form results in increased cleavage of PARP1 protein] (PMID 26612707)
- Curcumin inhibits the reaction [AGT protein modified form results in increased expression of and results in increased phosphorylation of and results in increased acetylation of TP53 protein] (PMID 26612707)
- Curcumin inhibits the reaction [AGT protein modified form results in increased expression of BAX protein] (PMID 26612707)
- Curcumin inhibits the reaction [AGT protein results in decreased expression of AGTR2 protein] (PMID 26648693)
- Curcumin inhibits the reaction [AGT protein results in increased expression of TGFB1 protein] (PMID 26648693)
- Curcumin inhibits the reaction [AGT protein results in increased phosphorylation of SMAD2 protein] (PMID 26648693)
- Curcumin inhibits the reaction [AGT protein results in increased phosphorylation of SMAD3 protein] (PMID 26648693)
- Curcumin promotes the reaction [AGT protein modified form results in increased expression of BCL2 protein] (PMID 26612707)
- 2-(4-morpholinyl)-8-phenyl-4H-1-benzopyran-4-one inhibits the reaction [Curcumin results in increased expression of AKR1B1 mRNA] (PMID 17640564)
- 3-(4-methylphenylsulfonyl)-2-propenenitrile inhibits the reaction [Curcumin results in increased expression of AKR1B1 mRNA] (PMID 18588981)
- 3-(4-methylphenylsulfonyl)-2-propenenitrile inhibits the reaction [Curcumin results in increased expression of AKR1B1 protein] (PMID 18588981)
- AKT1 protein affects the reaction [Curcumin results in increased expression of AKR1B1 mRNA] (PMID 17640564)
- NFE2L2 protein promotes the reaction [Curcumin results in increased expression of AKR1B1 mRNA] (PMID 17640564, 18588981)
- NFE2L2 protein promotes the reaction [Curcumin results in increased expression of AKR1B1 protein] (PMID 18588981)
- pyrazolanthrone inhibits the reaction [Curcumin results in increased expression of AKR1B1 mRNA] (PMID 17640564)
- SB 203580 inhibits the reaction [Curcumin results in increased expression of AKR1B1 mRNA] (PMID 17640564)
- Curcumin inhibits the reaction [[Copper Sulfate results in increased abundance of Copper] which results in decreased phosphorylation of AKT1 protein] (PMID 34577062)
- Curcumin inhibits the reaction [sodium arsenite results in decreased phosphorylation of AKT1 protein] (PMID 27966075)
- Curcumin inhibits the reaction [Streptozocin results in decreased phosphorylation of AKT1 protein] (PMID 25541178)
- Curcumin results in decreased phosphorylation of and results in decreased activity of AKT1 protein (PMID 17372590)
- MIR206 affects the reaction [Curcumin results in decreased phosphorylation of AKT1 protein] (PMID 38764151)
- [Curcumin co-treated with Chitosan analog] inhibits the reaction [Arsenic results in decreased activity of ALAD protein] (PMID 22704994)
- Curcumin inhibits the reaction [Arsenic results in decreased activity of ALAD protein] (PMID 22704994)
- [Curcumin analog co-treated with Hydrogels] inhibits the reaction [Aflatoxin B1 results in decreased expression of ALB protein] (PMID 27288928)
- [Curcumin analog co-treated with Hydrogels] results in increased expression of ALB protein (PMID 27288928)
- Curcumin inhibits the reaction [Acetaminophen results in decreased expression of ALB protein] (PMID 20804811)
- Curcumin inhibits the reaction [sodium arsenite results in decreased expression of ALB protein] (PMID 18809455)
- Curcumin inhibits the reaction [Streptozocin results in decreased expression of ALB protein] (PMID 18204486)
- Curcumin inhibits the reaction [Thioacetamide results in decreased expression of ALB protein] (PMID 32718261)
- Curcumin inhibits the reaction [Thioacetamide results in increased expression of ALB protein] (PMID 24704557)
- pomegranate fruit rind promotes the reaction [Curcumin inhibits the reaction [Thioacetamide results in decreased expression of ALB protein]] (PMID 32718261)
- [Capsaicin co-treated with Curcumin] results in decreased activity of ALOX5 protein (PMID 16956363)
- Curcumin inhibits the reaction [Methotrexate results in increased activity of AOC1 protein] (PMID 20885979)
- Curcumin inhibits the reaction [Peroxynitrous Acid results in increased expression of APAF1 mRNA] (PMID 20869986)
- [Curcumin analog co-treated with APP protein modified form] results in increased expression of NFE2L2 protein (PMID 30946834)
- Curcumin analog inhibits the reaction [APP protein modified form results in decreased activity of CAT protein] (PMID 30946834)
- Curcumin analog promotes the reaction [APP protein modified form results in decreased expression of KEAP1 protein] (PMID 30946834)
- [Curcumin co-treated with APP protein modified form] results in increased expression of NFE2L2 protein (PMID 30946834)
- Curcumin inhibits the reaction [APP protein modified form results in decreased activity of CAT protein] (PMID 30946834)
- Curcumin promotes the reaction [APP protein modified form results in decreased expression of KEAP1 protein] (PMID 30946834)
- Curcumin inhibits the reaction [bisphenol A results in decreased expression of AXIN1 mRNA] (PMID 25963729)
- Curcumin inhibits the reaction [tert-Butylhydroperoxide results in increased expression of BAD protein] (PMID 15569404)
- 2-chloro-5-nitrobenzanilide inhibits the reaction [Curcumin results in increased expression of BAX mRNA] (PMID 17531121)
- 2-chloro-5-nitrobenzanilide inhibits the reaction [Curcumin results in increased expression of BAX protein] (PMID 17531121)
- carboxymethyl-chitosan analog promotes the reaction [Curcumin results in decreased expression of BAX protein] (PMID 26612707)
- [Curcumin analog co-treated with Hydrogels] inhibits the reaction [Aflatoxin B1 results in increased expression of BAX mRNA] (PMID 27288928)
- Curcumin inhibits the reaction [aristolochic acid I results in increased expression of BAX mRNA] (PMID 36037877)
- Curcumin inhibits the reaction [bisphenol A results in increased expression of BAX mRNA] (PMID 25963729)
- Curcumin inhibits the reaction [[Cadmium Chloride results in increased abundance of Cadmium] which results in increased expression of BAX protein] (PMID 38841432)
- Curcumin inhibits the reaction [[Copper Sulfate results in increased abundance of Copper] which results in increased expression of BAX mRNA] (PMID 34577062)
- Curcumin inhibits the reaction [Gentamicins results in increased expression of BAX mRNA] (PMID 38056816)
- Curcumin inhibits the reaction [Ketamine results in increased expression of BAX mRNA] (PMID 36305173)
- Curcumin inhibits the reaction [Ketamine results in increased expression of BAX protein] (PMID 36305173)
- Curcumin inhibits the reaction [Peroxynitrous Acid results in increased expression of BAX mRNA] (PMID 20869986)
- Curcumin inhibits the reaction [Peroxynitrous Acid results in increased expression of BAX protein] (PMID 20869986)
- Curcumin inhibits the reaction [sodium arsenite results in increased expression of BAX protein] (PMID 24952339, 27966075)
- Curcumin inhibits the reaction [Streptozocin affects the expression of BAX protein] (PMID 25541178)
- Curcumin inhibits the reaction [Streptozocin results in increased expression of BAX mRNA] (PMID 23267840)
- Curcumin inhibits the reaction [tert-Butylhydroperoxide results in increased expression of BAX protein] (PMID 15569404)
- Curcumin inhibits the reaction [Doxorubicin results in increased expression of BBC3 protein] (PMID 34047412)
- 2-chloro-5-nitrobenzanilide inhibits the reaction [Curcumin results in decreased expression of BCL2 mRNA] (PMID 17531121)
- 2-chloro-5-nitrobenzanilide inhibits the reaction [Curcumin results in decreased expression of BCL2 protein] (PMID 17531121)
- carboxymethyl-chitosan analog promotes the reaction [Curcumin results in increased expression of BCL2 protein] (PMID 26612707)
- Curcumin affects the reaction [Ketamine results in decreased expression of BCL2 protein] (PMID 36305173)
- [Curcumin analog co-treated with Hydrogels] inhibits the reaction [Aflatoxin B1 results in decreased expression of BCL2 mRNA] (PMID 27288928)
- Curcumin analog inhibits the reaction [Copper Sulfate results in decreased expression of BCL2 mRNA] (PMID 30431687)
- Curcumin inhibits the reaction [aristolochic acid I results in decreased expression of BCL2 mRNA] (PMID 36037877)
- Curcumin inhibits the reaction [aristolochic acid I results in decreased expression of BCL2 protein] (PMID 36037877)
- Curcumin inhibits the reaction [bisphenol A results in decreased expression of BCL2 mRNA] (PMID 25963729)
- Curcumin inhibits the reaction [[Cadmium Chloride results in increased abundance of Cadmium] which results in decreased expression of BCL2 protein] (PMID 38841432)
- Curcumin inhibits the reaction [Colistin results in decreased expression of BCL2 protein] (PMID 30138604)
- Curcumin inhibits the reaction [Copper Sulfate results in decreased expression of BCL2 mRNA] (PMID 30431687)
- Curcumin inhibits the reaction [[Copper Sulfate results in increased abundance of Copper] which results in decreased expression of BCL2 mRNA] (PMID 34577062)
- Curcumin inhibits the reaction [Cyclosporine results in decreased expression of BCL2 protein] (PMID 32569592)
- Curcumin inhibits the reaction [Gentamicins results in decreased expression of BCL2 mRNA] (PMID 38056816)
- Curcumin inhibits the reaction [Ketamine results in decreased expression of BCL2 mRNA] (PMID 36305173)
- Curcumin inhibits the reaction [Peroxynitrous Acid results in decreased expression of BCL2 mRNA] (PMID 20869986)
- Curcumin inhibits the reaction [Peroxynitrous Acid results in decreased expression of BCL2 protein] (PMID 20869986)
- Curcumin inhibits the reaction [sodium arsenite results in decreased expression of BCL2 protein] (PMID 24952339)
- Curcumin inhibits the reaction [Streptozocin affects the expression of BCL2 protein] (PMID 25541178)
- Curcumin inhibits the reaction [tert-Butylhydroperoxide results in decreased expression of BCL2 protein] (PMID 15569404)
- Curcumin inhibits the reaction [tert-Butylhydroperoxide results in decreased expression of BCL2L1 protein] (PMID 15569404)
- [Curcumin co-treated with Manganese] inhibits the reaction [Kainic Acid results in increased expression of BDNF mRNA] (PMID 17827730)
- Curcumin inhibits the reaction [[Copper Sulfate results in increased abundance of Copper] which results in increased expression of BDNF protein] (PMID 34577062)
- Curcumin inhibits the reaction [sodium arsenite results in decreased expression of BDNF protein] (PMID 27966075, 29723552)
- MIR206 affects the reaction [Curcumin results in increased expression of BECN1 protein] (PMID 38764151)
- Curcumin inhibits the reaction [Doxorubicin results in decreased expression of BIRC5 protein] (PMID 34047412)
- Curcumin inhibits the reaction [sodium arsenite results in decreased phosphorylation of CAMK2A protein] (PMID 29723552)
- Curcumin inhibits the reaction [fenpropathrin results in increased expression of CASP1 mRNA] (PMID 38369055)
- Curcumin inhibits the reaction [Streptozocin results in increased cleavage of CASP12 protein] (PMID 25541178)
- Chitosan promotes the reaction [Curcumin inhibits the reaction [fenpropathrin results in increased expression of CASP2 mRNA]] (PMID 38369055)
- Curcumin inhibits the reaction [fenpropathrin results in increased expression of CASP2 mRNA] (PMID 38369055)
- Chitosan promotes the reaction [Curcumin inhibits the reaction [fenpropathrin results in increased expression of CASP3 mRNA]] (PMID 38369055)
- [Curcumin analog co-treated with Hydrogels] inhibits the reaction [Aflatoxin B1 results in increased expression of CASP3 mRNA] (PMID 27288928)
- Curcumin analog inhibits the reaction [Copper Sulfate results in increased secretion of CASP3 protein] (PMID 30431687)
- Curcumin analog inhibits the reaction [Rotenone results in increased expression of CASP3 protein modified form] (PMID 27535828)
- Curcumin inhibits the reaction [aristolochic acid I results in increased expression of and results in increased cleavage of CASP3 protein] (PMID 36037877)
- Curcumin inhibits the reaction [aristolochic acid I results in increased expression of CASP3 mRNA] (PMID 36037877)
- Curcumin inhibits the reaction [Atrazine results in increased expression of CASP3 protein] (PMID 24863870)
- Curcumin inhibits the reaction [bisphenol A results in increased cleavage of CASP3 protein] (PMID 25963729)
- Curcumin inhibits the reaction [Colistin results in increased expression of CASP3 protein] (PMID 30138604)
- Curcumin inhibits the reaction [[Copper Sulfate results in increased abundance of Copper] which results in increased expression of CASP3 mRNA] (PMID 34577062)
- Curcumin inhibits the reaction [Copper Sulfate results in increased secretion of CASP3 protein] (PMID 30431687)
- Curcumin inhibits the reaction [Cyclophosphamide results in increased expression of CASP3 protein] (PMID 37955270)
- Curcumin inhibits the reaction [Cyclosporine results in increased cleavage of CASP3 protein] (PMID 32569592)
- Curcumin inhibits the reaction [Doxorubicin results in increased activity of CASP3 protein] (PMID 29315967)
- Curcumin inhibits the reaction [fenpropathrin results in increased expression of CASP3 mRNA] (PMID 38369055)
- Curcumin inhibits the reaction [fenpropathrin results in increased expression of CASP3 protein] (PMID 38369055)
- Curcumin inhibits the reaction [Ketamine results in increased expression of CASP3 mRNA] (PMID 36305173)
- Curcumin inhibits the reaction [Ketamine results in increased expression of CASP3 protein] (PMID 36305173)
- Curcumin inhibits the reaction [Ketamine results in increased expression of CASP3 protein modified form] (PMID 36305173)
- Curcumin inhibits the reaction [Peroxynitrous Acid results in increased cleavage of and results in increased activity of CASP3 protein] (PMID 20869986)
- Curcumin inhibits the reaction [Peroxynitrous Acid results in increased expression of CASP3 mRNA] (PMID 20869986)
- Curcumin inhibits the reaction [Rotenone results in increased activity of CASP3 protein] (PMID 34042043)
- Curcumin inhibits the reaction [sodium arsenite results in increased cleavage of CASP3 protein] (PMID 27966075)
- Curcumin inhibits the reaction [sodium arsenite results in increased expression of CASP3 protein] (PMID 24952339)
- Curcumin inhibits the reaction [Streptozocin results in increased cleavage of CASP3 protein] (PMID 25541178)
- Curcumin inhibits the reaction [Streptozocin results in increased expression of CASP3 protein] (PMID 23267840)
- Curcumin inhibits the reaction [tert-Butylhydroperoxide results in increased cleavage of CASP3 protein] (PMID 15569404)
- Curcumin results in decreased cleavage of and results in decreased activity of CASP3 protein (PMID 26612707)
- Chitosan promotes the reaction [Curcumin inhibits the reaction [fenpropathrin results in increased expression of CASP7 mRNA]] (PMID 38369055)
- Curcumin inhibits the reaction [fenpropathrin results in increased expression of CASP7 mRNA] (PMID 38369055)
- Curcumin inhibits the reaction [fenpropathrin results in increased expression of CASP8 mRNA] (PMID 38369055)
- Curcumin inhibits the reaction [Streptozocin results in increased cleavage of CASP8 protein] (PMID 25541178)
- Curcumin inhibits the reaction [Streptozocin results in increased expression of CASP8 mRNA] (PMID 23267840)
- Curcumin inhibits the reaction [aristolochic acid I results in increased expression of and results in increased cleavage of CASP9 protein] (PMID 36037877)
- Curcumin inhibits the reaction [aristolochic acid I results in increased expression of CASP9 mRNA] (PMID 36037877)
- Curcumin inhibits the reaction [fenpropathrin results in increased expression of CASP9 mRNA] (PMID 38369055)
- Curcumin inhibits the reaction [Peroxynitrous Acid results in increased cleavage of and results in increased activity of CASP9 protein] (PMID 20869986)
- Curcumin inhibits the reaction [Peroxynitrous Acid results in increased expression of CASP9 mRNA] (PMID 20869986)
- Curcumin analog inhibits the reaction [Monocrotaline results in increased activity of CAT protein] (PMID 31407471)
- Curcumin analog inhibits the reaction [sodium arsenite results in decreased activity of CAT protein] (PMID 24347089)
- [Curcumin co-treated with alpha-Tocopherol] inhibits the reaction [Chlorpyrifos results in decreased activity of CAT protein] (PMID 25233897)
- [Curcumin co-treated with Chitosan analog] inhibits the reaction [Arsenic results in decreased activity of CAT protein] (PMID 22704994)
- [Curcumin co-treated with Vitamin E] inhibits the reaction [Thyroxine results in decreased expression of CAT mRNA] (PMID 19914224)
- Curcumin inhibits the reaction [Acetaminophen results in decreased activity of CAT protein] (PMID 33350580)
- Curcumin inhibits the reaction [Acrylonitrile results in decreased activity of CAT protein] (PMID 19913070)
- Curcumin inhibits the reaction [Aflatoxin B1 results in decreased activity of CAT protein] (PMID 20112103)
- Curcumin inhibits the reaction [Arsenic results in decreased activity of CAT protein] (PMID 22704994)
- Curcumin inhibits the reaction [[Cadmium Chloride results in increased abundance of Cadmium] which results in decreased activity of CAT protein] (PMID 38841432)
- Curcumin inhibits the reaction [Chloroquine results in decreased activity of CAT protein] (PMID 17076682)
- Curcumin inhibits the reaction [Chlorpyrifos results in decreased activity of CAT protein] (PMID 25233897)
- Curcumin inhibits the reaction [Colistin results in decreased expression of CAT protein] (PMID 30138604)
- Curcumin inhibits the reaction [[Copper Sulfate results in increased abundance of Copper] which results in decreased activity of CAT protein] (PMID 34577062)
- Curcumin inhibits the reaction [Doxorubicin results in decreased activity of CAT protein] (PMID 29315967)
- Curcumin inhibits the reaction [Fenitrothion results in decreased activity of CAT protein] (PMID 34802538)
- Curcumin inhibits the reaction [Hexachlorocyclohexane results in decreased activity of CAT protein] (PMID 21976817)
- Curcumin inhibits the reaction [Indomethacin results in decreased activity of CAT protein] (PMID 17351913)
- Curcumin inhibits the reaction [[Lipopolysaccharides co-treated with Tobacco Smoke Pollution] results in decreased activity of CAT protein] (PMID 28951138)
- Curcumin inhibits the reaction [methylmercuric chloride results in decreased activity of CAT protein] (PMID 31330227)
- Curcumin inhibits the reaction [Oxygen deficiency results in decreased activity of CAT protein] (PMID 16770732)
- Curcumin inhibits the reaction [Paraquat results in decreased activity of CAT protein] (PMID 25169090)
- Curcumin inhibits the reaction [sodium arsenite results in decreased activity of CAT protein] (PMID 19631675, 24347089, 31199764)
- Curcumin inhibits the reaction [Sodium Selenite results in decreased activity of CAT protein] (PMID 19481068)
- Curcumin inhibits the reaction [Streptozocin results in decreased expression of CAT protein] (PMID 24760747)
- Curcumin inhibits the reaction [Tartrazine results in decreased activity of CAT protein] (PMID 28239801)
- Curcumin inhibits the reaction [Thyroxine results in decreased expression of CAT mRNA] (PMID 19914224)
- Curcumin inhibits the reaction [Thyroxine results in decreased expression of CAT protein] (PMID 19914224)
- [Vitamin E co-treated with Curcumin] inhibits the reaction [Thyroxine results in decreased activity of CAT protein] (PMID 19914224)
- Curcumin inhibits the reaction [Carbon Tetrachloride results in increased expression of CCL2 mRNA] (PMID 22683883)
- 2-chloro-5-nitrobenzanilide inhibits the reaction [Curcumin results in decreased expression of CCND1 mRNA] (PMID 17531121)
- Buthionine Sulfoximine inhibits the reaction [Curcumin results in decreased expression of CCND1 protein] (PMID 17602960)
- Curcumin inhibits the reaction [bisphenol A results in decreased expression of CCND1 mRNA] (PMID 25963729)
- CD40 protein affects the reaction [Curcumin affects the reaction [Lipopolysaccharides affects the expression of IL10 protein]] (PMID 35549587)
- CD40 protein affects the reaction [Curcumin affects the reaction [Lipopolysaccharides affects the expression of IL6 protein]] (PMID 35549587)
- CD40 protein affects the reaction [Curcumin affects the reaction [Lipopolysaccharides affects the expression of TNF protein]] (PMID 35549587)
- CD40 protein affects the reaction [Curcumin inhibits the reaction [Lipopolysaccharides results in increased phosphorylation of NFKBIA protein]] (PMID 35549587)
- CD40 protein affects the reaction [Curcumin inhibits the reaction [Lipopolysaccharides results in increased phosphorylation of RELA protein]] (PMID 35549587)
- Curcumin inhibits the reaction [Lipopolysaccharides results in increased expression of CD40 protein] (PMID 35549587)
